Ptgs2os2 (MGI:MGI:5477181)
GO-CAM causal activity model. Organism: Mus musculus.

Annotated activities:
- Ptgs2os2 acts causally upstream of or within regulation of gene expression [mutant phenotype: PMID 26034286]